MNXR107632: 3'-phosphoadenylylsulfate:quercetin-3-sulfate 3'-sulfotransferase

Reaction: adenosine 3',5'-bisphosphate + H(+) + quercetin 3,3'-bissulfate = 3'-phosphoadenylyl sulfate + quercetin 3-sulfate
Mass and charge balanced.
EC numbers: 2.8.2.26 (quercetin-3-sulfate 3'-sulfotransferase)

The same reaction in each source database:
- KEGG R02632 (3'-phosphoadenylylsulfate:quercetin-3-sulfate 3'-sulfotransferase): 3'-Phosphoadenylyl sulfate + Quercetin 3-sulfate <=> Adenosine 3',5'-bisphosphate + Quercetin 3,3'-bissulfate
- MetaCyc 2.8.2.26-RXN: quercetin 3-sulfate + 3'-phosphoadenylyl-sulfate => adenosine 3',5'-bisphosphate + H+ + quercetin-3,3'-bissulfate
- Rhea 22504: quercetin 3-sulfate + 3'-phosphoadenylyl sulfate = quercetin 3,3'-bissulfate + adenosine 3',5'-bisphosphate + H(+)
- ModelSEED rxn01907 (3'-Phosphoadenylylsulfate:quercetin-3-sulfate 3'-sulfotransferase; 3'-Sulfotransferase; 3'-phosphoadenylyl-sulfate:quercetin-3-sulfate 3'-sulfotransferase; PAPS:flavonol 3-sulfate 3'-sulfotransferase; Quercetin-3-sulfate 3'-sulfotransferase; R02632; flavonol 3'-sulfotransferase; quercetin-3-sulfate 3'-sulfotransferase): 3-phosphoadenylylsulfate + Quercetin 3-sulfate = Adenosine 3-5-bisphosphate + H+ + Quercetin 3,3'-bissulfate
- ModelSEED rxn31746 (Quercetin-3-sulfate 3'-sulfotransferase; 3'-Phosphoadenylylsulfate:quercetin-3-sulfate 3'-sulfotransferase; 3'-Sulfotransferase; 3'-phosphoadenylyl-sulfate:quercetin-3-sulfate 3'-sulfotransferase; PAPS:flavonol 3-sulfate 3'-sulfotransferase; flavonol 3'-sulfotransferase; quercetin-3-sulfate 3'-sulfotransferase; rxn78_x): 3-phosphoadenylylsulfate + Quercetin 3-sulfate = Adenosine 3-5-bisphosphate + H+ + Quercetin 3,3'-bissulfate
